hypothetical protein (PA5086)

Organism: Pseudomonas aeruginosa PAO1
Location: Unknown
Specific function: protein binding

Gene Ontology:
Function: protein binding